STS: pathway-derived functional interactions
Reactome functional interaction network. Organism: Homo sapiens.

- STS is functionally linked, without direction, to [catalysis, inhibition] SUMF1.
- STS is inhibited by (-) [inhibition] SUMF2.